FAAP20
Type: protein
Organism: Homo sapiens
Identifier: Q6NZ36
Protein name: Fanconi anemia core complex-associated protein 20

Curated causal relations that act on it:
- GSK3B (Glycogen synthase kinase-3 beta) down-regulates the quantity of FAAP20 by phosphorylation at Ser113 (GAGGHLEsPARSLPQ).
  Evidence (PMID 27232758; Homo sapiens): Furthermore, GSK3beta was able to decrease the cellular FAAP20 levels when overexpressed in wild-type, but not in FBW7 -/- HCT116 cells, indicating that GSK3beta requires downstream FBW7 to regulate the FAAP20 stability. GSK3β phosphorylates FAAP20 at Ser113.